Organisms with evidence: Arabidopsis thaliana col, Glycine max, Saccharomyces cerevisiae, Vigna radiata radiata
Source: MetaCyc

Reaction steps:
1. (S)-malate + NAD+ <=> oxaloacetate + NADH + H+ (EC 1.1.1.37)
   enzyme: malate dehydrogenase [Arabidopsis thaliana], encoded by AT5G09660 (At5g09660), AT1G53240 (At1g53240), AT2G22780 (At2g22780)
   enzyme: malate dehydrogenase (NAD-linked) [Methylobacterium extorquens], encoded by mdh (MexAM1_META1p1537)
   enzyme: malate dehydrogenase (NAD) [Arabidopsis thaliana], encoded by At3G47520 (At3g47520); located in chloroplast
   enzyme: malate dehydrogenase (NAD) [Medicago sativa], encoded by cMDH (O48905); located in cytosol
   enzyme: malate dehydrogenase [Sus scrofa], encoded by MDH1 (P11708)
   enzyme: malate dehydrogenase [Mytilus trossulus], encoded by cmdh (Q3S893)
   enzyme: malate dehydrogenase [Mycobacterium tuberculosis], encoded by mdh (Rv1240)
   enzyme: malate dehydrogenase [Homo sapiens], encoded by MDH1 (P40925)
   enzyme: malate dehydrogenase (NAD), gene not recorded
   enzyme: malate dehydrogenase [Triticum aestivum], encoded by cyMDH (A3KLL4); located in cytosol
   enzyme: malate dehydrogenase [Escherichia coli], encoded by mdh (b3236); located in membrane, cytosol
   enzyme: malate dehydrogenase, gene not recorded
   enzyme: malate dehydrogenase [Homo sapiens], encoded by MDH2 (P40926); located in mitochondrial lumen
   follows step 9
2. acetyl-CoA + H2O + oxaloacetate => citrate + coenzyme A + H+ (EC 2.3.3.3, 2.3.3.16, 2.3.3.1)
   enzyme: citrate synthase [Escherichia coli], encoded by gltA (b0720); activated by acetyl-CoA (allosteric), K+, ADP-D-ribose; inhibited by 2-oxoglutarate (allosteric), adenosine 3'-monophosphate (competitive), carboxymethyl-CoA, NADH (allosteric), propanoyl-CoA; located in cytosol
   enzyme: citrate synthase, gene not recorded
   enzyme: citrate synthase [Mycobacterium tuberculosis], encoded by gltA2 (Rv0896)
   enzyme: citrate synthase [Daucus carota], encoded by CS (O80433); located in mitochondrion
   enzyme: citrate synthase [Acetobacter aceti], encoded by aarA (P20901)
   enzyme: citrate synthase [Saccharomyces cerevisiae], encoded by CIT3 (YPR001W)
   enzyme: citrate synthase [Helicobacter pylori], encoded by gltA (HP_0026)
   enzyme: citrate synthase [Escherichia coli], encoded by prpC (b0333); located in cytosol
   enzyme: citrate synthase [Haloarcula marismortui], encoded by citZ (Q5UZI9)
   enzyme: citrate synthase [Homo sapiens], encoded by CS (O75390)
   enzyme: citrate synthase [Arabidopsis thaliana], encoded by CSY4 (At2g44350); located in mitochondrion
3. citrate <=> cis-aconitate + H2O (EC 4.2.1.3)
   enzyme: citrate dehydratase [Homo sapiens], encoded by ACO2 (Q99798); located in mitochondrial lumen
   enzyme: aconitase [Aspergillus terreus], encoded by Aco (O74699); located in mitochondrial lumen
   enzyme: aconitate hydratase [Salmonella enterica], encoded by acnB (STM0158), acnA (STM1712)
   enzyme: citrate hydro-lyase [Escherichia coli], encoded by acnB (b0118); cofactors: a [4Fe-4S] iron-sulfur cluster; located in cytosol
   enzyme: citrate hydro-lyase (cis-aconitate-forming), gene not recorded (protein aconitase)
   enzyme: Cytoplasmic aconitate hydratase [Homo sapiens], encoded by ACO1 (P21399); located in cytosol
   enzyme: aconitase [Arabidopsis thaliana], encoded by ACO1 (At4g35830)
   enzyme: citrate hydro-lyase (cis-aconitate-forming) [Mycobacterium tuberculosis], encoded by acn (Rv1475c)
   enzyme: aconitate hydratase [Saccharomyces cerevisiae], encoded by ACO1 (YLR304C)
   enzyme: citrate hydro-lyase (cis-aconitate-forming) [Escherichia coli], encoded by acnA (b1276); cofactors: a [4Fe-4S] iron-sulfur cluster; located in cytosol
4. cis-aconitate + H2O <=> D-threo-isocitrate (EC 4.2.1.3)
   enzyme: D-threo-isocitrate hydro-lyase (cis-aconitate-forming) [Mycobacterium tuberculosis], encoded by acn (Rv1475c)
   enzyme: D-threo-isocitrate hydro-lyase (cis-aconitate-forming) [Escherichia coli], encoded by acnA (b1276); cofactors: a [4Fe-4S] iron-sulfur cluster; located in cytosol
   enzyme: aconitate hydratase [Saccharomyces cerevisiae], encoded by ACO1 (YLR304C)
   enzyme: D-threo-isocitrate hydro-lyase [Escherichia coli], encoded by acnB (b0118); cofactors: a [4Fe-4S] iron-sulfur cluster; located in cytosol
   enzyme: aconitase [Arabidopsis thaliana], encoded by ACO1 (At4g35830)
   enzyme: aconitate hydratase [Homo sapiens], encoded by ACO1 (P21399); located in cytosol
   enzyme: D-threo-isocitrate hydro-lyase (cis-aconitate-forming), gene not recorded (protein aconitase)
   enzyme: aconitate hydratase [Homo sapiens], encoded by ACO2 (Q99798); located in mitochondrial lumen
5. D-threo-isocitrate + NAD+ => 2-oxoglutarate + CO2 + NADH (EC 1.1.1.286, 1.1.1.41)
   enzyme: NAD+-dependent isocitrate dehydrogenase [Arabidopsis thaliana], encoded by IDH-V (At5g03290) + IDH-II (At2g17130)
   enzyme: isocitrate dehydrogenase [Homo sapiens], encoded by IDH3G (P51553) + IDH3B (O43837) + IDH3A (P50213); located in mitochondrion
   enzyme: isocitrate dehydrogenase [Saccharomyces cerevisiae], encoded by IDH1 (YNL037C) + IDH2 (YOR136W)
6. 2-oxoglutarate + coenzyme A + NAD+ => succinyl-CoA + CO2 + NADH (EC 1.2.1.105)
   enzyme: dihydrolipoamide dehydrogenase [Synechococcus elongatus], encoded by pdhD (Q31NZ1)
   enzyme: 2-oxoglutarate dehydrogenase [Escherichia coli], encoded by lpd (b0116) + sucA (b0726); cofactors: thiamine diphosphate, FAD, Mg2+; located in inner membrane (sensu Gram-negative Bacteria), cytosol
   enzyme: 2-ketoglutarate dehydrogenase system [Homo sapiens], encoded by DLD (P09622) + DLST (P36957) + OGDH (Q02218); located in mitochondrial lumen
   enzyme: 2-oxoglutarate dehydrogenase complex [Escherichia coli], encoded by sucB
7. succinyl-CoA + ADP + phosphate <=> succinate + coenzyme A + ATP (EC 6.2.1.5)
   enzyme: succinyl-CoA synthetase [Trypanosoma brucei], encoded by Tb927.3.2230 (Q582T6) + Tb10.6k15.3250 (Q38AM2)
   enzyme: succinyl-CoA ligase [Homo sapiens], encoded by SUCLA2 (Q9P2R7) + SUCLG1 (P53597)
   enzyme: succinate-CoA ligase, gene not recorded
   enzyme: succinyl-CoA synthetase, gene not recorded
   enzyme: succinyl-CoA synthetase [Trichomonas vaginalis], encoded by α-SCS2 (P53400) + β-SCS (Q03184); cofactors: Mg2+
   enzyme: succinyl-CoA synthetase [Escherichia coli], encoded by sucD (b0729) + sucC (b0728); cofactors: Mg2+; activated by ADP; located in cytosol
   enzyme: succinyl-CoA synthetase, gene not recorded; cofactors: Mg2+
   enzyme: succinyl-CoA synthetase (ADP-forming) [Advenella mimigardefordensis DPN7], encoded by sucD (B3TZD9) + sucC (B3TZD8); cofactors: Mn2+
   enzyme: Succinyl-CoA ligase [Mycobacterium tuberculosis], encoded by sucD (Rv0952) + sucC (Rv0951)
8. an electron-transfer quinone [out] + succinate <=> an electron-transfer quinol [out] + fumarate (EC 1.3.5.1)
   enzyme: succinate dehydrogenase (quinone) [Saccharomyces cerevisiae], encoded by SDH4 (YDR178W) + SDH3 (YKL141W) + SDH1 (YKL148C) + SDH2 (YLL041C)
   enzyme: succinate dehydrogenase [Mycobacterium tuberculosis], encoded by sdhA (O53370); located in membrane
   enzyme: succinate dehydrogenase [Arabidopsis thaliana], encoded by SDH1 (At5g66760) + SDH2 (At5g40650) + SDH3-1 (At5g09600) + SDH4 (At2g46505) + SDH5 (At1g47420) + SDH6 (At1g08480) + SDH7-2 (At3g47833) + SDH8 (At2g46390); activated by ATP, an ubiquinol; inhibited by oxaloacetate, thenoyl trifluoro acetone
9. fumarate + H2O <=> (S)-malate (EC 4.2.1.2)
   enzyme: fumarase [Helicobacter pylori], encoded by fumC (HP_1325)
   enzyme: fumarase B [Escherichia coli], encoded by fumB (b4122); inhibited by superoxide
   enzyme: fumarase [Escherichia coli], encoded by fumD (b1675), fumE (b2929); located in cytosol
   enzyme: fumarase, gene not recorded
   enzyme: fumarase [Arabidopsis thaliana], encoded by FUM2 (At5g50950); located in cytosol
   enzyme: fumarase [Ascaris suum], encoded by AY296131 (Q7Z1D9); inhibited by NAD+ (competitive), meso-tartrate (competitive), ATP (competitive)
   enzyme: fumarate hydratase [Homo sapiens], encoded by FH (P07954)
   enzyme: fumarase C [Escherichia coli], encoded by fumC (b1611); inhibited by citrate (competitive), tungstate (competitive); located in cytosol
   enzyme: fumarate hydratase, gene not recorded
   enzyme: fumarase A [Escherichia coli], encoded by fumA (b1612); cofactors: a [4Fe-4S] iron-sulfur cluster; inhibited by superoxide, 2-hydroxy-3-nitropropionate, Ag+, Cd2+, Zn2+, Hg2+
   enzyme: fumarase [Mycobacterium tuberculosis], encoded by fumC (Rv1098c)

Genes (64): AT5G09660, mdh, At3G47520, cMDH, MDH1, cmdh, AT1G53240, cyMDH, AT2G22780, MDH2, gltA, gltA2, CS, aarA, CIT3, prpC, citZ, CSY4, ACO2, Aco, acnB, ACO1, acn, acnA, IDH-V, IDH-II, IDH3G, IDH3B, IDH3A, IDH1, IDH2, pdhD, lpd, sucA, DLD, DLST, OGDH, sucB, Tb927.3.2230, Tb10.6k15.3250, SUCLA2, SUCLG1, α-SCS2, β-SCS, sucD, sucC, SDH4, SDH3, SDH1, SDH2, sdhA, SDH3-1, SDH5, SDH6, SDH7-2, SDH8, fumC, fumB, fumD, FUM2, AY296131, FH, fumE, fumA

Pathway name: TCA cycle II (plants and fungi)

Identifier: PWY-5690
Synonyms: TCA cycle -- aerobic respiration; tricarboxylic acid cycle; citric acid cycle; Szent-Gyorgyi-Krebs cycle; Krebs cycle
Pathway class: TCA cycle
Part of: superpathway of cytosolic glycolysis (plants), pyruvate dehydrogenase and TCA cycle
Expected taxonomic range: Fungi; Viridiplantae
Key reactions: NAD+-dependent isocitrate dehydrogenase
References: PMID 3332993, 12204383, 2198251, 16746397, 16746585, 16747930, 3333001, 6378912, 22117777, 15653464

Summary:
General Background

The TCA pathway is a catabolic pathway of aerobic respiration that generates both energy and reducing power. In addition, it is also the first step in generating precursors for biosynthesis. The pathway is very common, and a variation of it exists in practically all aerobic living organisms [PMID 16746397, 16746585, 16747930].

The input to the cycle is acetyl-CoA, an activated form of acetate that is generated by the degradation of carbohydrates, fats and proteins. A common source of acetyl-coA is pyruvate, which is generated by glycolysis and converted to acetyl-CoA by the pyruvate dehydrogenase complex.

In every turn the TCA cycle converts one molecule of acetyl-CoA into two CO2 molecules, reduces a total of four molecules of either NAD+, NADP+, or quinone to NADH, NADPH and quinol, respectively, and phosphorylates one molecule of GDP to GTP.

The reduced molecules of NADH/NADPH/quinol that are formed by the TCA cycle serve as electron donors for oxidative phosphorylation (see for example aerobic respiration I (cytochrome c)). In that process the electrons flow to a terminal acceptor, powering on their way proton pumps that transport protons across the cytoplasmic or mitochondrial membranes, generating a proton motive force (PMF). As the protons return to their original location, they power ATPase enzymes that phosphorylate ADP molecules to ATP. The total energy gained from the complete breakdown of one molecule of glucose by glycolysis, the TCA cycle, and oxidative phosphorylation equals about 30 ATP molecules in eukaryotes.

The name of the TCA (short for tricarboxylic acid) cycle is derived from the fact that the first step in the pathway is attachment of acetyl-coA to citrate, an acid with three carboxylate groups. The pathway is also known as the citric acid cycle, and as the Szent-Gyorgyi-Krebs cycle (or just the Krebs cycle), named after the scientists who described it.

Some organisms possess a truncated version of the TCA cycle, known as the glyoxylate cycle, that converts acetyl-CoA to biosynthetic intermediates without the loss of CO2 [PMID 6378912, 3333001, 3332993].

About This Pathway

One of the main differences between the eukaryotic TCA cycles (described in this pathway and in TCA cycle III (animals)) and the prokaryotic pathway is that the latter contains an alternative route between (S)-malate and oxaloacetate, catalyzed by EC 1.1.5.4, malate dehydrogenase (quinone). That enzyme is found in some bacteria, but is absent from most eukaryotes, in which the reaction is catalyzed only by the NAD+-dependent malate dehydrogenase, EC 1.1.1.37.

Another difference concerns the enzyme isocitrate dehydrogenase. Most prokaryotes possess only an NADP+-dependent form ( EC 1.1.1.42, isocitrate dehydrogenase (NADP+)), which supports both respiration via the TCA cycle and glutamate biosynthesis for anabolic reactions. Eukaryotes, on the other hand, have two types of the enzyme - an NADP+-dependent forms (EC 1.1.1.42) and NAD+-dependent forms (EC 1.1.1.41). It has been shown that the NADP+-dependent enzymes are involved primarily in glutamate biosynthesis, while the NAD+-dependent enzymes are those involved in the TCA cycle [PMID 2198251]. It should be noted that while rare, NAD+-dependent isocitrate dehydrogenases are also found in bacteria that lack the glyoxylate bypass, and thus are missing the enzyme isocitrate lyase [PMID 15653464]. Examples for prokaryotes that contain an NAD-dependent enzyme include Acidithiobacillus thiooxidans [PMID 12204383] and Zymomonas mobilis [PMID 22117777].

The only difference between this pathway, found in plants and fungi, and TCA cycle III (animals), which is found in animals, is the step between succinyl-CoA and succinate. While plants and fungi only use EC 6.2.1.5, succinate—CoA ligase (ADP-forming), animals also use EC 6.2.1.4, succinate—CoA ligase (GDP-forming).
